Receptor: ADAM21
Organism: Homo sapiens
Protein name: Disintegrin and metalloproteinase domain-containing protein 21

Ligands in cell-cell communication lists:
- FLT4 (Vascular endothelial growth factor receptor 3): listed by Cellinker (via LIANA)